Hyperphosphatasia with Mental Retardation
Organism: Homo sapiens
Source: DisGeNet, disease

Members (7):
PGAP2, PGAP3, PIGL, PIGO, PIGV, PIGW, PIGY